Curated chemical-gene interactions, Comparative Toxicogenomics Database
Organism: Cyprinodon variegatus

The compound results in increased expression of protein:
- ABCE1, ABHD16A, ACBD7, ACY1, AIMP2, ARCN1, ARF5, BAG6, BYSL, CANX, CAPZA1B, CCT2, CDK5RAP3, CHP1, CNOT1, COPB1, COPG2, CRELD2, CUL5, DAD1, DAP, DDOST, DERL1, DNAJB11, DNAJC3A, DPM1, EEF1DA, EIF2S1B, EIF3I, EIF3M, EIF3S6IP, EIF4G1A, ELMOD2, EPRS1, ERP44, ETF1A, FAM114A2, FAM162A, FARSB, FASN, FKBP11, FNDC3A, FYNA, GARS1, GATD1, GFPT1, GLS2B, GMPPAA, GOLGB1, GSPT1, GYS2, HDLBPA, HSP90B1, HSPA13, HSPA5, HTATIP2, HYOU1, KARS1, KDELR2B, LMAN1, ME3, MGST1, MIA2, MLEC, MPI, MTTP, NAP1L4A, NIFK, NOTS, NSUN2, NUCB2, NUDT19, P4HB, PDAP1A, PDIA4, PDIA6, PFKPA, PGM2, PMM2, PNO1, PPIB, PPM1G, PRDX4, PRMT1, PYCR1B, RAB11AL, RAB2A, RABAC1, RACK1, RCN3, RPL10, RPL10A, RPL11, RPL12, RPL13, RPL13A, RPL14, RPL15, RPL17, RPL18, RPL18A, RPL21, RPL22L1, RPL23, RPL24, RPL26, RPL27, RPL27A, RPL28, RPL3, RPL30, RPL31, RPL32, RPL34, RPL35, RPL35A, RPL36, RPL36A, RPL37, RPL37A, RPL4, RPL6, RPL7, RPL7A, RPL7L1, RPL8, RPL9, RPLP0, RPLP2B, RPN2, RPS10, RPS11, RPS12, RPS13, RPS14, RPS15, RPS15A, RPS16, RPS18, RPS19, RPS21, RPS23, RPS25, RPS26, RPS28, RPS29, RPS3, RPS3A, RPS4X, RPS6 (PMID 35124124)
- RPS8, RPS9, RPSA, RRBP1A, RTN1A, RUSF1, SAR1B, SEC11A, SEC22BB, SEC24D, SEC61A1, SEC61B, SEC62, SLC6A6, SND1, SNRPD1, SOAT1, SPCS2, SRP14, SRP19, SRP54, SRP68, SRP72, SRP9, SRPRA, SRPRB, SSR1, SSR3, SSR4, STT3A, SYVN1, TAT, TFG, TLN2B, TM7SF2, TM9SF3, TMED10, TMED2, TMED9, TMEM167A, TMEM214, TRABD, UBA5, UFL1, UMPS, UPP2, URAD, USP10, USP32, VTG3, YBX1, ZMPSTE24, ZPR1 (PMID 35124124)

The compound results in decreased expression of protein:
- A1CF, ACSL1A, ACSL2, ADHFE1, AFMID, AGFG2, AGXT2, AGXTB, AKR1A1A, AKR7A3, ALDH6A1, ALDH8A1, AMT, ANP32A, ANXA11, APOA2, APOBB.1, ARG1, ARHGAP35A, ATP5F1C, BMP1A, C9, CAT, CD74A, CFI, COQ8AA, CP, CPT2, CRATA, CRIP2, CRYL1, CTH, CUNH11ORF54, CWF19L1, DBN1, DHRS12, DLD, DMGDH, DPYDB, DPYS, DYNLL2B, EHD3, ENO1A, ENO3, EPS8A, EZRB, FABP10A, FAM120C, FARP2, FGA, FGB, FGG, FKBP4, FKBP5, FLOT2, FTR82, GAPDH, GBE1B, GCAT, GCH1, GLUD1, GLYCTK, GNAI1, GPT, GRHPRB, GSTZ1, HABP2, HGS, HINT1, HINT2, HNRNPL, HNRNPUL1, HPDA, IDH1, ILVBL, IQGAP1, KHDRBS1A, KMO, LASP1, LDLRA, LECT2, LLGL1, LMNB2, LRATB.1, MAP2K2A, MAP2K6, MAT2AA, MCCC1, MCCC2, MMP2, MMUT, MPST, MSRA, MST1, MYO1B, NAGLU, NAXE, NCKAP1, NDRG1A, NDUFB9, NDUFV1, NFS1, NPEPL1, NUPR1B, OAT, OPLAH, PACSIN3, PAH, PCCB, PCK2, PCXB, PDIA5, PHPT1, PHYHD1, PLG, PNP4B, PRDX5, PRDX6, PRKAR1A, PRODH2, PTK7, PYGL, SARDH, SH3GLB1A, SHMT2, SLC25A29, SLC27A6, SNX12, STAT5A, STK38A, SUCLG1, TANGO2, TKFC, TOM1L2, TTC36, TUBB4B, TUFM, UBE2NA, UCP1, UGP2, UPB1, UROC1, XDH, ZNF185 (PMID 35124124)

Compound: 4-methyl-2,4-bis(4-hydroxyphenyl)pent-1-ene (MeSH C504750)
